Organism: Rhizobium meliloti (strain 1021) (Ensifer meliloti) (Sinorhizobium meliloti)

Sub-pathway: 1-deoxy-D-xylulose 5-phosphate from D-glyceraldehyde 3-phosphate and pyruvate
Step 1 of 1: 1-deoxy-D-xylulose-5-phosphate synthase, gene dxs (R00880), UniProt Q92RJ1, EC 2.2.1.7
  D-glyceraldehyde 3-phosphate + pyruvate + H(+) = 1-deoxy-D-xylulose 5-phosphate + CO2 [RHEA:12605]
  Cofactors: Mg(2+), thiamine diphosphate
  Function: Catalyzes the acyloin condensation reaction between C atoms 2 and 3 of pyruvate and glyceraldehyde 3-phosphate to yield 1-deoxy-D-xylulose-5-phosphate (DXP).
  Evidence for the pathway: by sequence model

Pathway: 1-deoxy-D-xylulose 5-phosphate biosynthesis (metabolic intermediate biosynthesis) in Rhizobium meliloti (strain 1021) (Ensifer meliloti) (Sinorhizobium meliloti).
